Regulated entity: ISYNA1
Type: protein
Organism: Homo sapiens
Identifier: Q9NPH2
Protein name: Inositol-3-phosphate synthase 1

Curated causal relations that act on it:
1. E2F1 (Transcription factor E2F1) increases the expression of ISYNA1 by transcriptional regulation (indirect).
  Evidence (PMID 15464731; Homo sapiens, HeLa cell): Human myo-inositol 1-phosphate synthase (IP synthase; E.C. 5.5.1.4), encoded by ISYNA1, catalyzes the de novo synthesis of inositol 1-phosphate from glucose 6-phosphate. Here, we have characterized the minimal promoter of ISYNA1 and show that it is upregulated by E2F1.